Alterations in Kynurenine and NAD+ Salvage Pathways during the Successful Treatment of Inflammatory Bowel Disease Suggest HCAR3 and NNMT as Potential Drug Targets
Alterations in Kynurenine and NAD+ Salvage Pathways during the Successful Treatment of Inflammatory Bowel Disease Suggest HCAR3 and NNMT as Potential Drug Targets. Artur Wnorowski, et al. Int J Mol Sci. 2021 Dec;22(24):13497. PMC8705244, F2

Pathways of tryptophan metabolism. Linear regression of log2 fold-change of IDO1 gene expression ratios vs. other genes related to tryptophan metabolism along kynurenine pathway was calculated and marked with squares of varying size (denoting R2 values) and color (indicating slope). Metabolites: AA, anthranilic acid; Trp, tryptophan; Kyn, kynurenine; FKyn, formyl-kynurenine; FAA, formyl-anthranilic acid; 3HKyn, 3-hydroxy-kynurenine; Kyna, kynurenic acid; XA, xanthurenic acid; Acms, 2-amino-3-carboxymuconate semialdehyde; Pic, picolinic acid; Cin, cinnabarinic acid; 3HAA, 3-hydroxyanthranilic acid; 5HTrp, 5-hydroxy-tryptophan; Trypta, tryptamine; MTrypta, methyl-tryptamine; MMTrypta, dimethyl-tryptamine; IndolAc, indole-3-acetaldoxime; 5HFKyn, 5-hydroxy-N-formylkynurenine; 5HKyn, 5-hydroxy-kynurenine; 5HKynN, 5-hydroxykynuramine; DHQuin, 4,6-dihydroxy-quinoline; 5HAc, 5-hydroxy-indoleacetaldehyde; F5HKyn, formyl-5-hydroxykynurenamine; NMSer, N-methyl-serotonin; NAcSet, N-acetyl-serotonin; 5HT, 5-hydroxytryptamine (serotonin); I3P, indole-3-pyruvic acid; IAA, indole-3-acetic acid; I3A, indole-3-aldehyde; ILA, indole-3-lactic acid; Quin, quinolinic acid; Nam, nicotinamide; NAD, nicotinamide adenine dinucleotide; NMN, Nam mononucleotide; NR, Nam riboside; MNam, methyl-Nam; Na, nicotinic acid; NaR, Na riboside; NaAD, Na adenine dinucleotide; NaMN, nicotinic acid mononucleotide. Enzyme-coding genes: AFMID, arylformamidase; KYNU, kynureninase; ACMSD, 2-amino-3-carboxymuconate semialdehyde-decarboxylase; QPRT, quinolinic acid phosphoribosyltransferase; IL4I1, interleukin 4 induced 1; AANAT, arylalkylamine N-acetyltransferase; ASMT, acetylserotonin N-methyltransferase; MAOA/B, monoamine oxidase A/B; INMT, indolethylamine N-methyltransferase; WARS, tryptophanyl-aminoacyl-tRNA synthetase; IDO1; indoleamine 2,3-dioxygenase 1; TOD2, tryptophan 2,3-dioxygenase; DDC, aromatic l-amino acid decarboxylase; TPH1/2, tryptophan hydroxylase 1/2; KYAT1, kynurenine aminotransferase 1; AADAT, aminoadipate aminotransferase; KYAT3, kynurenine aminotransferase 3; GOT2, glutamic-oxaloacetic transaminase 2; KMO, kynurenine 3-monooxygenase; HAAO, 3-hydroxyanthranilate 3,4-dioxygenase; NAPRT, nicotinate phosphoribosyltransferase; NMNAT1/2/3, nicotinamide nucleotide adenylyltransferase 1/2/3; NMRK1/2, nicotinamide riboside kinase 1/2; NAMPT, nicotinamide phosphoribosyltransferase; NNMT, nicotinamide N-methyltransferase; NADSYN1, glutamine-dependent NAD+ synthetase; PARP, poly(ADP-ribose) polymerase; CD38, cyclic ADP-ribose hydrolase; ART3, ecto-ADP-ribosyltransferase 3; SIRT5, sirtuin 5; TIPARP, TCDD-inducible poly(ADP-ribose) polymerase. Transporter-coding genes: SLC7A5, large neutral amino acids transporter small subunit 1; SLC7A8, large neutral amino acids transporter small subunit 2; SLC6A4, serotonin transporter (SERT or 5-HTT). Receptor-coding genes: GPR35, G protein-coupled receptor 35; AHR, aryl hydrocarbon receptor; HCAR3, hydroxycarboxylic acid receptor 3 (GPR109B); HTR, 5-hydroxytryptamine receptor. Diagram was prepared based on the following studies: [,,].

Candidate Homo sapiens genes, from OCR of the figure and alias matching: GPR35, HCAR3, MAOA, MAOB, PARP9, DDC, CD38, INMT, PARP14, NADSYN1, AFMID, AHR, SIRT5, PARP10, TIPARP, PARP3, ART3, PARP8, PARP16, KYAT1, AADAT, KYAT3, GOT2, TPH2, TPH1, KMO, NMNAT1, NMNAT2, NMNAT3, NAMPT, IDO1, KYNU, ACMSD, QPRT, NAPRT, NMRK1, NMRK2, NNMT, HTR3E, HTR3C, HTR1F, HTR4, AANAT, HAAO, ASMT, SLC7A8, SLC7A5, MT-TA
